Gly-Sar (cpd26332) in ModelSEED biochemistry

formula C5H10N2O3, charge 0, mass 146.0; SMILES CN(CC(=O)[O-])C(=O)C[NH3+]; InChIKey VYAMLSCELQQRAE-UHFFFAOYSA-N

Synonyms: Gly-Sar zwitterion; N-Glycylsarcosine; N-glycyl-N-methylglycine zwitterion; N-glycylsarcosine zwitterion; [(azaniumylacetyl)(methyl)amino]acetate; glycyl-N-methylglycine zwitterion; glycyl-sarcosine; glycyl-sarcosine zwitterion

MetaCyc CPD0-1914; ChEBI 155838

Formed in:
- H+ [outside] + Gly-Sar [outside] <=> H+ [inside] + Gly-Sar [inside] (rxn55675)